# serine/threonine-protein kinase RCK2
KEGG ortholog K23785
Symbol: RCK2, CLK1
EC: 2.7.11.1

Functional classification
* KEGG Orthology (KO) > Brite Hierarchies > Protein families: metabolism > Protein kinases
* Enzymes > 2. Transferases > 2.7  Transferring phosphorus-containing groups > 2.7.11  Protein-serine/threonine kinases > 2.7.11.1  non-specific serine/threonine protein kinase
* Protein kinases > Serine/threonine kinases: CAMK group > Other

Genes in model organisms
* Saccharomyces cerevisiae (budding yeast): RCK2
* Schizosaccharomyces pombe (fission yeast): srk1

Cross-references
* COG: COG0515

References
* Melcher ML and Thorner J. Identification and characterization of the CLK1 gene product, a novel CaM kinase-like protein kinase from the yeast Saccharomyces cerevisiae. J Biol Chem 271:29958-68 (1996) PMID:8939941
* Bilsland-Marchesan E et al. Rck2 kinase is a substrate for the osmotic stress-activated mitogen-activated protein kinase Hog1. Mol Cell Biol 20:3887-95 (2000) PMID:10805732
